MNXR132880: alcohol dehydrogenase (NADP(+))

Reaction: (+)-Camphorquinone (MNXM165242) + NADPH (MNXM738702) = NADP(+) (MNXM5) + Alcohol (MNXM730840)
Not balanced or not checked.
EC numbers: 1.1.1.2 (alcohol dehydrogenase (NADP(+)))

The same reaction in each source database:
- SABIO-RK 6689: NADP+ + Alcohol = H+ + NADPH + (+)-Camphorquinone
